Tetrachlorodibenzodioxin (part 32 of 41)
Mus musculus, Comparative Toxicogenomics Database, MeSH D013749

- Tetrachlorodibenzodioxin inhibits the reaction [PRDM1 protein binds to PAX5 promoter] (PMID 19237549)
- [Tetrachlorodibenzodioxin co-treated with Ethinyl Estradiol] results in increased expression of PAXIP1 mRNA (PMID 17942748)
- [Tetrachlorodibenzodioxin co-treated with Ethinyl Estradiol] results in increased expression of PBP2 mRNA (PMID 17942748)
- [TIPARP gene mutant form results in increased susceptibility to Tetrachlorodibenzodioxin] which results in decreased expression of PBX3 mRNA (PMID 25975270)
- [Tetrachlorodibenzodioxin co-treated with Ethinyl Estradiol] results in increased expression of PCBP1 mRNA (PMID 17942748)
- [Tetrachlorodibenzodioxin co-treated with Ethinyl Estradiol] results in increased expression of PCBP3 mRNA (PMID 17942748)
- [Tetrachlorodibenzodioxin co-treated with Ethinyl Estradiol] results in increased expression of PCBP4 mRNA (PMID 17942748)
- [Tetrachlorodibenzodioxin affects the methylation of PCCA intron] which results in decreased expression of PCCA mRNA (PMID 33017471, 33017471)
- [Tetrachlorodibenzodioxin co-treated with Ethinyl Estradiol] results in increased expression of PCCA mRNA (PMID 17942748)
- [Tetrachlorodibenzodioxin co-treated with Ethinyl Estradiol] results in increased expression of PCCB mRNA (PMID 17942748)
- [Tetrachlorodibenzodioxin co-treated with Ethinyl Estradiol] results in decreased expression of PCDH7 mRNA (PMID 17942748)
- [Tetrachlorodibenzodioxin co-treated with Ethinyl Estradiol] results in increased expression of PCDHGA12 mRNA (PMID 17942748)
- [TIPARP gene mutant form results in increased susceptibility to Tetrachlorodibenzodioxin] which results in decreased expression of PCID2 mRNA (PMID 25975270)
- SRC protein promotes the reaction [Tetrachlorodibenzodioxin results in decreased expression of PCK1 mRNA] (PMID 11882352)
- [Tetrachlorodibenzodioxin co-treated with 2,4,5,2',4',5'-hexachlorobiphenyl co-treated with Diethylhexyl Phthalate co-treated with bisphenol A] results in increased expression of PCK1 mRNA (PMID 28433925)
- [Tetrachlorodibenzodioxin co-treated with Ethinyl Estradiol] results in decreased expression of PCK1 mRNA (PMID 17942748)
- TGFA gene mutant form inhibits the reaction [Tetrachlorodibenzodioxin results in decreased expression of PCK1 mRNA] (PMID 16906519)
- Fulvestrant inhibits the reaction [Tetrachlorodibenzodioxin results in increased expression of PCNA mRNA] (PMID 16467188)
- [Tetrachlorodibenzodioxin co-treated with Dimethylnitrosamine] results in increased expression of PCNA protein (PMID 11884234)
- [Tetrachlorodibenzodioxin co-treated with Ethinyl Estradiol] results in increased expression of PCNA mRNA (PMID 17942748)
- Tetrachlorodibenzodioxin promotes the reaction [Dimethylnitrosamine results in increased expression of PCNA protein] (PMID 19555203)
- [Tetrachlorodibenzodioxin co-treated with Ethinyl Estradiol] results in increased expression of PCNT mRNA (PMID 17942748)
- [Tetrachlorodibenzodioxin co-treated with Ethinyl Estradiol] results in increased expression of PCNX1 mRNA (PMID 17942748)
- [Tetrachlorodibenzodioxin co-treated with Ethinyl Estradiol] results in increased expression of PCNX3 mRNA (PMID 17942748)
- [Tetrachlorodibenzodioxin co-treated with Lipopolysaccharides] results in increased methylation of PCNX3 gene (PMID 21212295)
- [Tetrachlorodibenzodioxin co-treated with Ethinyl Estradiol] results in decreased expression of PCOLCE mRNA (PMID 17942748)
- [Tetrachlorodibenzodioxin co-treated with Ethinyl Estradiol] results in increased expression of PCP4 mRNA (PMID 17942748)
- [TIPARP gene mutant form results in increased susceptibility to Tetrachlorodibenzodioxin] which results in increased expression of PCP4L1 mRNA (PMID 25975270)
- [TIPARP gene mutant form results in increased susceptibility to Tetrachlorodibenzodioxin] which results in decreased expression of PCSK5 mRNA (PMID 25975270)
- [Tetrachlorodibenzodioxin co-treated with Ethinyl Estradiol] results in increased expression of PCSK6 mRNA (PMID 17942748)
- [Tetrachlorodibenzodioxin co-treated with Ethinyl Estradiol] results in increased expression of PCSK7 mRNA (PMID 17942748)
- [Tetrachlorodibenzodioxin affects the methylation of PCX intron] which results in decreased expression of PCX mRNA (PMID 33017471, 33017471)
- [Tetrachlorodibenzodioxin co-treated with Lipopolysaccharides] results in decreased methylation of PCYOX1L gene (PMID 21212295)
- [Tetrachlorodibenzodioxin co-treated with Ethinyl Estradiol] results in increased expression of PCYT1A mRNA (PMID 17942748)
- [Tetrachlorodibenzodioxin co-treated with Ethinyl Estradiol] results in increased expression of PDAP1 mRNA (PMID 17942748)
- [Tetrachlorodibenzodioxin co-treated with Ethinyl Estradiol] results in increased expression of PDCD2 mRNA (PMID 17942748)
- [TIPARP gene mutant form results in increased susceptibility to Tetrachlorodibenzodioxin] which results in decreased expression of PDCD4 mRNA (PMID 25975270)
- [Tetrachlorodibenzodioxin co-treated with Ethinyl Estradiol] results in increased expression of PDCD6 mRNA (PMID 17942748)
- [TIPARP gene mutant form results in increased susceptibility to Tetrachlorodibenzodioxin] which results in decreased expression of PDCL mRNA (PMID 25975270)
- [TIPARP gene mutant form results in increased susceptibility to Tetrachlorodibenzodioxin] which results in decreased expression of PDE12 mRNA (PMID 25975270)
- [Tetrachlorodibenzodioxin co-treated with Ethinyl Estradiol] results in increased expression of PDE1A mRNA (PMID 17942748)
- [TIPARP gene mutant form results in increased susceptibility to Tetrachlorodibenzodioxin] which results in decreased expression of PDE1A mRNA (PMID 25975270)
- [Tetrachlorodibenzodioxin co-treated with Ethinyl Estradiol] results in increased expression of PDE4DIP mRNA (PMID 17942748)
- [Tetrachlorodibenzodioxin co-treated with Ethinyl Estradiol] results in increased expression of PDE6D mRNA (PMID 17942748)
- [Tetrachlorodibenzodioxin co-treated with Lipopolysaccharides] results in increased methylation of PDE6G gene (PMID 21212295)
- SRC protein promotes the reaction [Tetrachlorodibenzodioxin results in increased expression of PDGFA mRNA] (PMID 14708085)
- [Tetrachlorodibenzodioxin co-treated with Decitabine] results in increased expression of PDGFA mRNA (PMID 15251184)
- [Tetrachlorodibenzodioxin co-treated with Ethinyl Estradiol] results in increased expression of PDGFA mRNA (PMID 17942748)
- SRC protein promotes the reaction [Tetrachlorodibenzodioxin results in increased expression of PDGFRA mRNA] (PMID 14708085)
- [Tetrachlorodibenzodioxin co-treated with Ethinyl Estradiol] results in increased expression of PDGFRB mRNA (PMID 17942748)
- [Tetrachlorodibenzodioxin co-treated with Decitabine] results in increased expression of PDGFRL mRNA (PMID 15251184)
- [Tetrachlorodibenzodioxin co-treated with Ethinyl Estradiol] results in increased expression of PDHA1 mRNA (PMID 17942748)
- [Tetrachlorodibenzodioxin co-treated with Ethinyl Estradiol] results in increased expression of PDHB mRNA (PMID 17942748)
- [Tetrachlorodibenzodioxin co-treated with Ethinyl Estradiol] results in increased expression of PDHX mRNA (PMID 17942748)
- [Tetrachlorodibenzodioxin co-treated with Ethinyl Estradiol] results in increased expression of PDIA4 mRNA (PMID 17942748)
- 2,4,5,2',4',5'-hexachlorobiphenyl inhibits the reaction [Tetrachlorodibenzodioxin results in decreased expression of PDK1 mRNA] (PMID 21851831)
- [Tetrachlorodibenzodioxin co-treated with Ethinyl Estradiol] results in decreased expression of PDK2 mRNA (PMID 17942748)
- [Tetrachlorodibenzodioxin co-treated with Ethinyl Estradiol] results in increased expression of PDK3 mRNA (PMID 17942748)
- [TIPARP gene mutant form results in increased susceptibility to Tetrachlorodibenzodioxin] which results in increased expression of PDK4 mRNA (PMID 25975270)
- [Tetrachlorodibenzodioxin co-treated with Ethinyl Estradiol] results in increased expression of PDLIM1 mRNA (PMID 17942748)
- Tetrachlorodibenzodioxin promotes the reaction [lipopolysaccharide, E coli O55-B5 results in decreased expression of PDLIM2 protein] (PMID 29885354)
- [Tetrachlorodibenzodioxin co-treated with Ethinyl Estradiol] results in increased expression of PDLIM3 mRNA (PMID 17942748)
- [Tetrachlorodibenzodioxin co-treated with Ethinyl Estradiol] results in increased expression of PDLIM4 mRNA (PMID 17942748)
- [Tetrachlorodibenzodioxin co-treated with Ethinyl Estradiol] results in increased expression of PDPK1 mRNA (PMID 17942748)
- [TIPARP gene mutant form results in increased susceptibility to Tetrachlorodibenzodioxin] which results in increased expression of PDPK1 mRNA (PMID 25975270)
- [Tetrachlorodibenzodioxin co-treated with Ethinyl Estradiol] results in increased expression of PDPN mRNA (PMID 17942748)
- [Tetrachlorodibenzodioxin co-treated with Ethinyl Estradiol] results in increased expression of PDXP mRNA (PMID 17942748)
- [Tetrachlorodibenzodioxin co-treated with Lipopolysaccharides] results in decreased methylation of PDZD2 gene (PMID 21212295)
- [Tetrachlorodibenzodioxin affects the methylation of PECAM1 intron] which results in decreased expression of PECAM1 mRNA (PMID 33017471, 33017471)
- [TIPARP gene mutant form results in increased susceptibility to Tetrachlorodibenzodioxin] which results in decreased expression of PECAM1 mRNA (PMID 25975270)
- [Tetrachlorodibenzodioxin co-treated with Ethinyl Estradiol] results in increased expression of PELO mRNA (PMID 17942748)
- [Tetrachlorodibenzodioxin co-treated with Ethinyl Estradiol] results in decreased expression of PENK mRNA (PMID 17942748)
- [Tetrachlorodibenzodioxin co-treated with Ethinyl Estradiol] results in increased expression of PEPD mRNA (PMID 17942748)
- [Tetrachlorodibenzodioxin co-treated with 2,4,5,2',4',5'-hexachlorobiphenyl co-treated with Diethylhexyl Phthalate co-treated with bisphenol A] affects the expression of PER1 mRNA (PMID 32784060)
- [Tetrachlorodibenzodioxin co-treated with 2,4,5,2',4',5'-hexachlorobiphenyl co-treated with Diethylhexyl Phthalate co-treated with bisphenol A] results in increased expression of PER1 mRNA (PMID 28433925)
- [TIPARP gene mutant form results in increased susceptibility to Tetrachlorodibenzodioxin] which results in decreased expression of PER1 mRNA (PMID 25975270)
- [Tetrachlorodibenzodioxin co-treated with 2,4,5,2',4',5'-hexachlorobiphenyl co-treated with Diethylhexyl Phthalate co-treated with bisphenol A] affects the expression of PER2 mRNA (PMID 32784060)
- [Tetrachlorodibenzodioxin co-treated with 2,4,5,2',4',5'-hexachlorobiphenyl co-treated with Diethylhexyl Phthalate co-treated with bisphenol A] results in increased expression of PER2 mRNA (PMID 28433925)
- [Tetrachlorodibenzodioxin co-treated with 2,4,5,2',4',5'-hexachlorobiphenyl co-treated with Diethylhexyl Phthalate co-treated with bisphenol A] results in increased expression of PER3 mRNA (PMID 28433925)
- [Tetrachlorodibenzodioxin co-treated with Ethinyl Estradiol] results in decreased expression of PES1 mRNA (PMID 17942748)
- [Tetrachlorodibenzodioxin co-treated with Ethinyl Estradiol] results in increased expression of PEX11B mRNA (PMID 17942748)
- [Tetrachlorodibenzodioxin co-treated with Ethinyl Estradiol] results in increased expression of PEX2 mRNA (PMID 17942748)
- [Tetrachlorodibenzodioxin co-treated with Ethinyl Estradiol] results in increased expression of PEX3 mRNA (PMID 17942748)
- [Tetrachlorodibenzodioxin co-treated with Ethinyl Estradiol] results in increased expression of PEX6 mRNA (PMID 17942748)
- [Bucladesine co-treated with Tetrachlorodibenzodioxin] results in increased expression of PF4 mRNA (PMID 21979172)
- [Chlorodiphenyl (54% Chlorine) co-treated with Tetrachlorodibenzodioxin] results in increased expression of PF4 (PMID 24582691)
- [Tetrachlorodibenzodioxin co-treated with TNF protein] affects the expression of PF4 mRNA (PMID 21979172)
- [Tetrachlorodibenzodioxin co-treated with Ethinyl Estradiol] results in increased expression of PFDN1 mRNA (PMID 17942748)
- [Tetrachlorodibenzodioxin co-treated with Ethinyl Estradiol] results in increased expression of PFDN6 mRNA (PMID 17942748)
- [TIPARP gene mutant form results in increased susceptibility to Tetrachlorodibenzodioxin] which results in decreased expression of PFKFB2 mRNA (PMID 25975270)
- [TIPARP gene mutant form results in increased susceptibility to Tetrachlorodibenzodioxin] which results in decreased expression of PFKFB3 mRNA (PMID 25975270)
- [Tetrachlorodibenzodioxin co-treated with Ethinyl Estradiol] results in increased expression of PFKM mRNA (PMID 17942748)
- [Tetrachlorodibenzodioxin co-treated with Ethinyl Estradiol] results in increased expression of PFN1 mRNA (PMID 17942748)
- [Tetrachlorodibenzodioxin co-treated with Ethinyl Estradiol] results in increased expression of PGAM2 mRNA (PMID 17942748)
- [TIPARP gene mutant form results in increased susceptibility to Tetrachlorodibenzodioxin] which results in increased expression of PGAP1 mRNA (PMID 25975270)
- [Tetrachlorodibenzodioxin co-treated with 2,4,5,2',4',5'-hexachlorobiphenyl co-treated with Diethylhexyl Phthalate co-treated with bisphenol A] results in decreased expression of PGD mRNA (PMID 28433925)
- [Tetrachlorodibenzodioxin co-treated with Ethinyl Estradiol] results in increased expression of PGD mRNA (PMID 17942748)
- [TIPARP gene mutant form results in increased susceptibility to Tetrachlorodibenzodioxin] which results in increased expression of PGD mRNA (PMID 25975270)
- [Tetrachlorodibenzodioxin co-treated with Ethinyl Estradiol] results in increased expression of PGF mRNA (PMID 17942748)
- [Tetrachlorodibenzodioxin co-treated with Ethinyl Estradiol] results in increased expression of PGLYRP1 mRNA (PMID 17942748)
- [Tetrachlorodibenzodioxin co-treated with Ethinyl Estradiol] results in increased expression of PGM1 mRNA (PMID 17942748)
- [Tetrachlorodibenzodioxin co-treated with Lipopolysaccharides] results in decreased methylation of PGM2 gene (PMID 21212295)
- Fish Oils inhibits the reaction [Tetrachlorodibenzodioxin results in decreased expression of PGR mRNA] (PMID 21653731)
- [Tetrachlorodibenzodioxin co-treated with Ethinyl Estradiol] results in increased expression of PHB1 mRNA (PMID 17942748)
- [Tetrachlorodibenzodioxin co-treated with Ethinyl Estradiol] results in increased expression of PHB2 mRNA (PMID 17942748)
- [Tetrachlorodibenzodioxin co-treated with Ethinyl Estradiol] results in increased expression of PHC2 mRNA (PMID 17942748)
- tributyltin promotes the reaction [Tetrachlorodibenzodioxin results in decreased expression of PHEX mRNA] (PMID 22749964)
- [Tetrachlorodibenzodioxin co-treated with Ethinyl Estradiol] results in increased expression of PHF5A mRNA (PMID 17942748)
- [Tetrachlorodibenzodioxin co-treated with Ethinyl Estradiol] results in increased expression of PHF7 mRNA (PMID 17942748)
- [Tetrachlorodibenzodioxin co-treated with Ethinyl Estradiol] results in increased expression of PHGDH mRNA (PMID 17942748)
- [Tetrachlorodibenzodioxin co-treated with Ethinyl Estradiol] results in increased expression of PHLDA2 mRNA (PMID 17942748)
- [TIPARP gene mutant form results in increased susceptibility to Tetrachlorodibenzodioxin] which results in decreased expression of PHLDA2 mRNA (PMID 25975270)
- [Tetrachlorodibenzodioxin co-treated with Ethinyl Estradiol] results in increased expression of PHLDB1 mRNA (PMID 17942748)
- [TIPARP gene mutant form results in increased susceptibility to Tetrachlorodibenzodioxin] which results in decreased expression of PHLDB2 mRNA (PMID 25975270)
- [Tetrachlorodibenzodioxin co-treated with Lipopolysaccharides] results in decreased expression of PHLPP mRNA (PMID 21212295)
- [TIPARP gene mutant form results in increased susceptibility to Tetrachlorodibenzodioxin] which results in increased expression of PHOSPHO1 mRNA (PMID 25975270)
- [Tetrachlorodibenzodioxin co-treated with Ethinyl Estradiol] results in increased expression of PHOX2A mRNA (PMID 17942748)
- [Tetrachlorodibenzodioxin co-treated with Ethinyl Estradiol] results in increased expression of PHYH mRNA (PMID 17942748)
- [Tetrachlorodibenzodioxin co-treated with Ethinyl Estradiol] results in increased expression of PHYHIP mRNA (PMID 17942748)
- [Tetrachlorodibenzodioxin co-treated with Ethinyl Estradiol] results in increased expression of PIAS2 mRNA (PMID 17942748)
- [Tetrachlorodibenzodioxin co-treated with Ethinyl Estradiol] results in increased expression of PICK1 mRNA (PMID 17942748)
- [TIPARP gene mutant form results in increased susceptibility to Tetrachlorodibenzodioxin] which results in increased expression of PIGC mRNA (PMID 25975270)
- [Tetrachlorodibenzodioxin co-treated with Ethinyl Estradiol] results in increased expression of PIGK mRNA (PMID 17942748)
- [Tetrachlorodibenzodioxin co-treated with Ethinyl Estradiol] results in increased expression of PIGQ mRNA (PMID 17942748)
- [TIPARP gene mutant form results in increased susceptibility to Tetrachlorodibenzodioxin] which results in increased expression of PIGX mRNA (PMID 25975270)
- [Tetrachlorodibenzodioxin co-treated with Ethinyl Estradiol] results in increased expression of PIK3C2A mRNA (PMID 17942748)
- [Tetrachlorodibenzodioxin co-treated with 2,4,5,2',4',5'-hexachlorobiphenyl co-treated with Diethylhexyl Phthalate co-treated with bisphenol A] results in increased expression of PIK3R1 mRNA (PMID 28433925)
- [TIPARP gene mutant form results in increased susceptibility to Tetrachlorodibenzodioxin] which results in increased expression of PIK3R3 mRNA (PMID 25975270)
- [Tetrachlorodibenzodioxin co-treated with Ethinyl Estradiol] results in increased expression of PIM2 mRNA (PMID 17942748)
- [Tetrachlorodibenzodioxin co-treated with Ethinyl Estradiol] results in increased expression of PIM3 mRNA (PMID 17942748)
- [Tetrachlorodibenzodioxin co-treated with Ethinyl Estradiol] results in increased expression of PIN1 mRNA (PMID 17942748)
- [Tetrachlorodibenzodioxin co-treated with Ethinyl Estradiol] results in increased expression of PIN4 mRNA (PMID 17942748)
- [Tetrachlorodibenzodioxin co-treated with Ethinyl Estradiol] results in decreased expression of PINK1 mRNA (PMID 17942748)
- [Tetrachlorodibenzodioxin co-treated with Ethinyl Estradiol] results in increased expression of PIP5K1C mRNA (PMID 17942748)
- [TIPARP gene mutant form results in increased susceptibility to Tetrachlorodibenzodioxin] which results in increased expression of PIR mRNA (PMID 25975270)
- [Tetrachlorodibenzodioxin co-treated with Ethinyl Estradiol] results in increased expression of PITPNA mRNA (PMID 17942748)
- [Tetrachlorodibenzodioxin affects the methylation of PITPNC1 intron] which results in decreased expression of PITPNC1 mRNA (PMID 33017471, 33017471)
- [Tetrachlorodibenzodioxin co-treated with Decitabine] results in increased expression of PITRM1 mRNA (PMID 15251184)
- [Tetrachlorodibenzodioxin co-treated with Ethinyl Estradiol] results in increased expression of PITRM1 mRNA (PMID 17942748)
- [Tetrachlorodibenzodioxin co-treated with Ethinyl Estradiol] results in increased expression of PIWIL1 mRNA (PMID 17942748)
- [Tetrachlorodibenzodioxin co-treated with Ethinyl Estradiol] results in increased expression of PIWIL2 mRNA (PMID 17942748)
- [TIPARP gene mutant form results in increased susceptibility to Tetrachlorodibenzodioxin] which results in increased expression of PJA1 mRNA (PMID 25975270)
- [Tetrachlorodibenzodioxin co-treated with Lipopolysaccharides] results in decreased methylation of PKD1L2 gene (PMID 21212295)
- [Tetrachlorodibenzodioxin co-treated with Ethinyl Estradiol] results in increased expression of PKIB mRNA (PMID 17942748)
- [Tetrachlorodibenzodioxin co-treated with Ethinyl Estradiol] results in increased expression of PKIG mRNA (PMID 17942748)
- Dietary Fats promotes the reaction [Tetrachlorodibenzodioxin results in decreased expression of PKLR mRNA] (PMID 27713108)
- Tetrachlorodibenzodioxin promotes the reaction [Dietary Fats results in decreased expression of PKLR mRNA] (PMID 27713108)
- [Tetrachlorodibenzodioxin co-treated with Ethinyl Estradiol] results in increased expression of PKN2 mRNA (PMID 17942748)
- [Tetrachlorodibenzodioxin co-treated with Ethinyl Estradiol] results in increased expression of PKP4 mRNA (PMID 17942748)
- [TIPARP gene mutant form results in increased susceptibility to Tetrachlorodibenzodioxin] which results in decreased expression of PLA1A mRNA (PMID 25975270)
- [Tetrachlorodibenzodioxin co-treated with Ethinyl Estradiol] results in increased expression of PLA2G10 mRNA (PMID 17942748)
- 2,4,5,2',4',5'-hexachlorobiphenyl promotes the reaction [Tetrachlorodibenzodioxin results in increased expression of PLA2G12A mRNA] (PMID 21851831)
- Tetrachlorodibenzodioxin promotes the reaction [2,4,5,2',4',5'-hexachlorobiphenyl results in increased expression of PLA2G12A mRNA] (PMID 21851831)
- [TIPARP gene mutant form results in increased susceptibility to Tetrachlorodibenzodioxin] which results in increased expression of PLA2G12A mRNA (PMID 25975270)
- [Tetrachlorodibenzodioxin co-treated with Ethinyl Estradiol] results in increased expression of PLA2G2A mRNA (PMID 17942748)
- arachidonyltrifluoromethane inhibits the reaction [Tetrachlorodibenzodioxin results in increased activity of PLA2G4A protein] (PMID 19063610)
- orientin inhibits the reaction [Tetrachlorodibenzodioxin results in increased expression of PLA2G4A protein] (PMID 32044341)
- PLA2G4A protein affects the reaction [Tetrachlorodibenzodioxin results in increased expression of PLIN2 protein] (PMID 29043426)
- PLA2G4A protein affects the reaction [Tetrachlorodibenzodioxin results in increased expression of TNF mRNA] (PMID 29043426)
- PLA2G4A protein affects the susceptibility to Tetrachlorodibenzodioxin (PMID 29043426)
- Tetrachlorodibenzodioxin inhibits the reaction [2,4,5,2',4',5'-hexachlorobiphenyl results in increased expression of PLA2G6 mRNA] (PMID 21851831)
- [TIPARP gene mutant form results in increased susceptibility to Tetrachlorodibenzodioxin] which results in decreased expression of PLA2G7 mRNA (PMID 25975270)
- [Tetrachlorodibenzodioxin co-treated with Ethinyl Estradiol] results in increased expression of PLAC1 mRNA (PMID 17942748)
- [[Lipopolysaccharides binds to and results in increased activity of TLR4 protein] which co-treated with Tetrachlorodibenzodioxin] results in decreased expression of PLAT mRNA (PMID 21097750)
- [Tetrachlorodibenzodioxin co-treated with 4-(N-methyl-N-nitrosamino)-1-(3-pyridyl)-1-butanone] results in decreased expression of PLAU mRNA (PMID 21167638)
- [Tetrachlorodibenzodioxin co-treated with Ethinyl Estradiol] results in increased expression of PLAUR mRNA (PMID 17942748)
- [TIPARP gene mutant form results in increased susceptibility to Tetrachlorodibenzodioxin] which results in decreased expression of PLCB4 mRNA (PMID 25975270)
- [Tetrachlorodibenzodioxin co-treated with Ethinyl Estradiol] results in increased expression of PLCD4 mRNA (PMID 17942748)
- [TIPARP gene mutant form results in increased susceptibility to Tetrachlorodibenzodioxin] which results in increased expression of PLCG1 mRNA (PMID 25975270)
- [Tetrachlorodibenzodioxin co-treated with Ethinyl Estradiol] results in increased expression of PLCG2 mRNA (PMID 17942748)
- [Tetrachlorodibenzodioxin co-treated with Ethinyl Estradiol] results in increased expression of PLD2 mRNA (PMID 17942748)
- [Tetrachlorodibenzodioxin co-treated with Ethinyl Estradiol] results in increased expression of PLEK2 mRNA (PMID 17942748)
- [Tetrachlorodibenzodioxin co-treated with Ethinyl Estradiol] results in increased expression of PLEKHA3 mRNA (PMID 17942748)
- [Tetrachlorodibenzodioxin co-treated with Ethinyl Estradiol] results in increased expression of PLEKHB1 mRNA (PMID 17942748)
- [Tetrachlorodibenzodioxin co-treated with Ethinyl Estradiol] results in increased expression of PLEKHB2 mRNA (PMID 17942748)
- [TIPARP gene mutant form results in increased susceptibility to Tetrachlorodibenzodioxin] which results in decreased expression of PLEKHF1 mRNA (PMID 25975270)
- [Tetrachlorodibenzodioxin co-treated with Ethinyl Estradiol] results in increased expression of PLEKHG2 mRNA (PMID 17942748)
- [Tetrachlorodibenzodioxin co-treated with Ethinyl Estradiol] results in increased expression of PLEKHH2 mRNA (PMID 17942748)
- [TIPARP gene mutant form results in increased susceptibility to Tetrachlorodibenzodioxin] which results in decreased expression of PLIN3 mRNA (PMID 25975270)
- [Tetrachlorodibenzodioxin co-treated with 2,4,5,2',4',5'-hexachlorobiphenyl co-treated with Diethylhexyl Phthalate co-treated with bisphenol A] results in increased expression of PLIN4 mRNA (PMID 28433925)
- [Tetrachlorodibenzodioxin affects the methylation of PLK2 intron] which results in increased expression of PLK2 mRNA (PMID 33017471, 33017471)
- [TIPARP gene mutant form results in increased susceptibility to Tetrachlorodibenzodioxin] which results in decreased expression of PLK3 mRNA (PMID 25975270)
- [Tetrachlorodibenzodioxin co-treated with Ethinyl Estradiol] results in increased expression of PLK4 mRNA (PMID 17942748)
- [Tetrachlorodibenzodioxin co-treated with Ethinyl Estradiol] results in increased expression of PLOD3 mRNA (PMID 17942748)
- [Tetrachlorodibenzodioxin co-treated with Ethinyl Estradiol] results in increased expression of PLPP1 mRNA (PMID 17942748)
- [Tetrachlorodibenzodioxin co-treated with 2,4,5,2',4',5'-hexachlorobiphenyl co-treated with Diethylhexyl Phthalate co-treated with bisphenol A] results in decreased expression of PLTP mRNA (PMID 28433925)
- [Tetrachlorodibenzodioxin co-treated with Ethinyl Estradiol] results in increased expression of PLXDC2 mRNA (PMID 17942748)
- [TIPARP gene mutant form results in increased susceptibility to Tetrachlorodibenzodioxin] which results in decreased expression of PLXNB1 mRNA (PMID 25975270)
- [Tetrachlorodibenzodioxin co-treated with 2,4,5,2',4',5'-hexachlorobiphenyl co-treated with Diethylhexyl Phthalate co-treated with bisphenol A] results in decreased expression of PML mRNA (PMID 28433925)
- [TIPARP gene mutant form results in increased susceptibility to Tetrachlorodibenzodioxin] which results in increased expression of PML mRNA (PMID 25975270)
- [Tetrachlorodibenzodioxin co-treated with Ethinyl Estradiol] results in increased expression of PMM1 mRNA (PMID 17942748)
- [TIPARP gene mutant form results in increased susceptibility to Tetrachlorodibenzodioxin] which results in increased expression of PMM1 mRNA (PMID 25975270)
- [Tetrachlorodibenzodioxin co-treated with Ethinyl Estradiol] results in increased expression of PMPCA mRNA (PMID 17942748)
- [Tetrachlorodibenzodioxin co-treated with Ethinyl Estradiol] results in increased expression of PMPCB mRNA (PMID 17942748)
- [TIPARP gene mutant form results in increased susceptibility to Tetrachlorodibenzodioxin] which results in decreased expression of PMS2 mRNA (PMID 25975270)
- [Tetrachlorodibenzodioxin co-treated with 2,4,5,2',4',5'-hexachlorobiphenyl co-treated with Diethylhexyl Phthalate co-treated with bisphenol A] results in decreased expression of PMVK mRNA (PMID 28433925)
- [Tetrachlorodibenzodioxin co-treated with Ethinyl Estradiol] results in increased expression of PNKP mRNA (PMID 17942748)
- [Tetrachlorodibenzodioxin co-treated with Ethinyl Estradiol] results in increased expression of PNLIPRP1 mRNA (PMID 17942748)
- [Tetrachlorodibenzodioxin co-treated with Ethinyl Estradiol] results in increased expression of PNLIPRP2 mRNA (PMID 17942748)
- [Dietary Sucrose co-treated with Dietary Fats co-treated with bisphenol A co-treated with Diethylhexyl Phthalate co-treated with Tetrachlorodibenzodioxin co-treated with 2,4,5,2',4',5'-hexachlorobiphenyl] results in decreased expression of PNPLA2 mRNA (PMID 30722647)
- [Tetrachlorodibenzodioxin co-treated with 2,4,5,2',4',5'-hexachlorobiphenyl co-treated with Diethylhexyl Phthalate co-treated with bisphenol A] results in increased expression of PNPLA2 mRNA (PMID 28433925)
- [Tetrachlorodibenzodioxin co-treated with Ethinyl Estradiol] results in decreased expression of PNPLA2 mRNA (PMID 17942748)
- [TIPARP gene mutant form results in increased susceptibility to Tetrachlorodibenzodioxin] which results in decreased expression of PNPLA2 mRNA (PMID 25975270)
- [Tetrachlorodibenzodioxin co-treated with Ethinyl Estradiol] results in increased expression of PNPLA3 mRNA (PMID 17942748)
- [Tetrachlorodibenzodioxin co-treated with Ethinyl Estradiol] results in increased expression of PNPO mRNA (PMID 17942748)
- [TIPARP gene mutant form results in increased susceptibility to Tetrachlorodibenzodioxin] which results in decreased expression of POFUT2 mRNA (PMID 25975270)
- [Tetrachlorodibenzodioxin co-treated with Ethinyl Estradiol] results in decreased expression of POGLUT2 mRNA (PMID 17942748)
- [Tetrachlorodibenzodioxin co-treated with Ethinyl Estradiol] results in increased expression of POLD1 mRNA (PMID 17942748)
- [Tetrachlorodibenzodioxin co-treated with Ethinyl Estradiol] results in increased expression of POLD2 mRNA (PMID 17942748)
- [Tetrachlorodibenzodioxin co-treated with Ethinyl Estradiol] results in increased expression of POLD4 mRNA (PMID 17942748)
- [Tetrachlorodibenzodioxin co-treated with Ethinyl Estradiol] results in increased expression of POLDIP2 mRNA (PMID 17942748)
- [Tetrachlorodibenzodioxin co-treated with Lipopolysaccharides] results in decreased methylation of POLDIP3 gene (PMID 21212295)
- [Tetrachlorodibenzodioxin co-treated with Ethinyl Estradiol] results in increased expression of POLE mRNA (PMID 17942748)
- [Tetrachlorodibenzodioxin co-treated with Ethinyl Estradiol] results in increased expression of POLE2 mRNA (PMID 17942748)
